MIR377 (Homo sapiens): relations recorded in Comparative Toxicogenomics Database
This database curates links between chemicals and genes. Its gene-to-gene pairs are inferred by rule, often only because both genes are linked to the same chemical, so the cited papers may not show a direct effect.

MIR377 has its expression controlled by DDIT3 [PMID 38282657]; MEG8 [PMID 38282657]; TGFB1 [PMID 38282657].
MIR377 is affected by 2,3,7,8-tetrachlorodibenzodioxine [PMID 30096437]; aconitic acid [PMID 38282657]; benzo[a]pyrene [PMID 27901495]; methylisothiazolinone [PMID 31629900].